# Raf265 derivative
Type: chemical
Organism: Homo sapiens
Identifier: CID:23654923

Targets:
Raf265 derivative (chemical) down-regulates RAF1 by chemical inhibition. Other